Left side:
- 2,5-dihydroxybenzoyl-CoA [2,5-dihydroxybenzoyl-CoA(4−)]: CHEBI:88147; formula C28H36N7O19P3S, charge -4; SMILES CC(C)(COP(=O)([O-])OP(=O)([O-])OC[C@H]1O[C@@H](n2cnc3c(N)ncnc32)[C@H](O)[C@@H]1OP(=O)([O-])[O-])[C@@H](O)C(=O)NCCC(=O)NCCSC(=O)c1cc(O)ccc1O
- H2O [water]: CHEBI:15377; formula H2O, charge 0; SMILES O
Right side:
- 2,5-dihydroxybenzoate: CHEBI:58044; formula C7H5O4, charge -1; SMILES O=C([O-])c1cc(O)ccc1O
- CoA [coenzyme A(4−)]: CHEBI:57287; formula C21H32N7O16P3S, charge -4; SMILES CC(C)(COP(=O)([O-])OP(=O)([O-])OC[C@H]1O[C@@H](n2cnc3c(N)ncnc32)[C@H](O)[C@@H]1OP(=O)([O-])[O-])[C@@H](O)C(=O)NCCC(=O)NCCS
- H(+) [hydron]: CHEBI:15378; formula H, charge 1; SMILES [H+]
Reaction SMILES (left to right): CC(C)(COP(=O)([O-])OP(=O)([O-])OC[C@H]1O[C@@H](N2C=NC3=C2N=CN=C3N)[C@H](O)[C@@H]1OP(=O)([O-])[O-])[C@@H](O)C(=O)NCCC(=O)NCCSC(=O)C1=CC(O)=CC=C1O.[H]O[H]>>O=C([O-])C1=C(O)C=CC(O)=C1.CC(C)(COP(=O)([O-])OP(=O)([O-])OC[C@H]1O[C@@H](N2C=NC3=C2N=CN=C3N)[C@H](O)[C@@H]1OP(=O)([O-])[O-])[C@@H](O)C(=O)NCCC(=O)NCCS.[H+]
Status: approved, chemically balanced.

Literature: PMID:15006746

These participants make up RHEA:75187: 2,5-dihydroxybenzoyl-CoA + H2O = 2,5-dihydroxybenzoate + CoA + H(+)
Cross-references: MetaCyc RXN-11741
Comment: This reaction can occur spontaneously.
